Transcriptome analysis of S
Regulatory orchestration of FK506 biosynthesis in Streptomyces tsukubaensis NRRL 18488 revealed through systematic analysis. Namil Lee, et al. iScience. 2025 Jun 20;28(6). PMC12167820, F2

Transcriptome analysis of S. tsukubaensis according to growth(A) Growth curve of S. tsukubaensis in R5(−) medium. RNA was extracted at early rapid growth (E), transition (T), late rapid growth (L), and stationary (S) phases. Data are represented as mean +/− standard deviation (SD). n = 3 biological replicates.(B) RNA fold-changes of differentially expressed genes. mRNA fold-change of 3,990 genes showing significant changes in expression at two or more growth phases (fold-change >2 and p-value <0.05) are represented in a heatmap. Expression pattern of genes clustered into 16 clusters using K-mean clustering. Leftmost numbers are the number of K-means clusters. Clusters with up- and downregulated tendency are represented as orange and navy lines, respectively.(C) Transcriptome profile of central carbon metabolism and the FK506 biosynthetic pathway. Schematic representation of RNA fold-changes involved in primary metabolism and the FK506 biosynthetic pathway. Orange colored genes are members of cluster 1 or 10, and red colored genes are FK506 BGC genes. Metabolites labeled with red boxes are precursors of FK506. DHCHC, 4,5-dihydroxycyclohex-1-enecarboxylic acid. T/E, fold-change between transition and early rapid growth phase; L/E, fold-change between late rapid growth and early rapid growth phase; and S/E, fold-change between stationary and early rapid growth phase. See also Method S2, Figures S3–S6, and S14, S15, and Table S2

Text mining of the figure suggests these Homo sapiens genes: GPI, GAPDH, PCCB, CS, FH, DAP
